Tetrahydrofolate interconversion in Pseudomonas syringae pv. tomato (strain ATCC BAA-871 / DC3000)

Class: One-carbon metabolism

Member: Bifunctional protein FolD 1, gene folD1 (PSPTO_3733), UniProt Q87YR0, EC 1.5.1.5, 3.5.4.9
  (6R)-5,10-methylene-5,6,7,8-tetrahydrofolate + NADP(+) = (6R)-5,10-methenyltetrahydrofolate + NADPH [RHEA:22812]
  (6R)-5,10-methenyltetrahydrofolate + H2O = (6R)-10-formyltetrahydrofolate + H(+) [RHEA:23700]
  Evidence for the pathway: by sequence model
Member: Bifunctional protein FolD 2, gene folD2 (PSPTO_2453), UniProt Q883B5, EC 1.5.1.5, 3.5.4.9
  (6R)-5,10-methylene-5,6,7,8-tetrahydrofolate + NADP(+) = (6R)-5,10-methenyltetrahydrofolate + NADPH [RHEA:22812]
  (6R)-5,10-methenyltetrahydrofolate + H2O = (6R)-10-formyltetrahydrofolate + H(+) [RHEA:23700]
  Function: Catalyzes the oxidation of 5,10-methylenetetrahydrofolate to 5,10-methenyltetrahydrofolate and then the hydrolysis of 5,10-methenyltetrahydrofolate to 10-formyltetrahydrofolate.
  Evidence for the pathway: by sequence model
Member: Serine hydroxymethyltransferase 1, gene glyA1 (PSPTO_0461), UniProt Q88AD1, EC 2.1.2.1
  (6R)-5,10-methylene-5,6,7,8-tetrahydrofolate + glycine + H2O = (6S)-5,6,7,8-tetrahydrofolate + L-serine [RHEA:15481]
  Cofactors: pyridoxal 5'-phosphate
  Location: Cytoplasm
  Function: Catalyzes the reversible interconversion of serine and glycine with tetrahydrofolate (THF) serving as the one-carbon carrier. This reaction serves as the major source of one-carbon groups required for the biosynthesis of purines, thymidylate, methionine, and other important biomolecules. Also exhibits THF-independent aldolase activity toward beta-hydroxyamino acids, producing glycine and aldehydes, via a retro-aldol mechanism.
  Evidence for the pathway: by sequence model
Member: Serine hydroxymethyltransferase 2, gene glyA2 (PSPTO_4632), UniProt Q87WC1, EC 2.1.2.1
  (6R)-5,10-methylene-5,6,7,8-tetrahydrofolate + glycine + H2O = (6S)-5,6,7,8-tetrahydrofolate + L-serine [RHEA:15481]
  Cofactors: pyridoxal 5'-phosphate
  Location: Cytoplasm
  Evidence for the pathway: by sequence model
